NmlR regulon
Mannheimia succiniciproducens MBEL55E, RegPrecise 3

Biological process: Carbonyl stress response
Effector: Diamide
Regulator family: MerR
Regulator locus tag: MS1385
Regulog: NmlR - Pasteurellales
Regulator type: Transcription factor
Regulation mode: activator
Size: 3 genes in 2 operons
Method: comparative genomics reconstruction; positions are relative to the first gene's start codon

Regulated operons:
Operon adhC-estD
  Site: CTTAGAGTTTACTCTAAC at -59 (score 6.1)
  adhC (MS1386): S-(hydroxymethyl)glutathione dehydrogenase (EC 1.1.1.284)
  estD (MS1387): S-formylglutathione hydrolase (EC 3.1.2.12)
Operon nmlR
  Site: GTTAGAGTAAACTCTAAG at -43 (score 6.1)
  nmlR (MS1385): Carbonyl stress transcriptional regulator, MerR family
